Reaction: Glycerate 1,3-bisphosphate + L-ddCDP <-> Glycerate 3-phosphate + L-ddCTP (SABIO-RK)

Homo sapiens: phosphoglycerate kinase (EC 2.7.2.3), PGK1 (P00558). Source: Phosphorylation of pyrimidine L-deoxynucleoside analog diphosphates. Kinetics of phosphorylation and dephosphorylation of nucleoside analog diphosphates and triphosphates by 3-phosphoglycerate kinase (PMID 12080078).
  L-ddCDP + Glycerate 1,3-bisphosphate => L-ddCTP + Glycerate 3-phosphate; tissue Hep-G2 cell; rate law Michaelis-Menten; recombinant; pH 7.5, 37 °C; kcat 0.5 ± 0.07 s^-1, concentration(Glycerate 1,3-bisphosphate) 0.004 M, Km(L-ddCDP) 0.0003886 ± 1.33e-05 M